blzf1 (ZFIN:ZDB-GENE-010724-1)
GO-CAM causal activity model. Organism: Danio rerio.

Annotated activities:
- blzf1 acts causally upstream of or within Golgi organization [mutant phenotype: PMID 27824130]
- blzf1 acts causally upstream of or within cell-matrix adhesion [mutant phenotype: PMID 27824130]
- blzf1 acts causally upstream of or within muscle tissue morphogenesis [mutant phenotype: PMID 27824130]